Organism: Desulfovibrio vulgaris Hildenborough
Source: RegPrecise 3
Regulator type: Transcription factor
Size: 1 genes in 1 operons
Method: comparative genomics reconstruction; positions are relative to the first gene's start codon

Regulated operons:
Operon PF00892
  Site: TGAGTGACCC-(14)-AAAGTGCCCC at -94 (score 8.2)
  PF00892 (DVU2952): Permease of the drug/metabolite transporter (DMT) superfamily

Regulon: DVU2953 regulon
Biological process: Metabolite transport
Regulator family: GntR/MocR
Regulator locus tag: DVU2953
Regulog: DVU2953 - Desulfovibrionales
